Reaction: 2,5-Dihydro-5-oxofuran-2-acetate <-> cis,cis-Muconate (SABIO-RK)
Pathways: Benzoate degradation
KEGG Reaction: R03959
MetaNetX Reaction: MNXR145734
Rhea Reaction: 10640

Acinetobacter calcoaceticus: muconate cycloisomerase (EC 5.5.1.1).
  - cis,cis-Muconate => 2,5-Dihydro-5-oxofuran-2-acetate; pH 7.5, 25 °C; kcat/Km(cis,cis-Muconate) 4.833e+05 M^-1 s^-1, kcat 61.67 ± 3.333 s^-1, Km(cis,cis-Muconate) 0.00013 ± 1e-05 M
  - cis,cis-Muconate => 2,5-Dihydro-5-oxofuran-2-acetate; rate law Inhibition; pH 7.5, 25 °C; concentration(2,4-Dichloro-cis,cis-muconate) 3.3e-05 to 0.0001 M, Ki(2,4-Dichloro-cis,cis-muconate) 3.5e-05 M
  - cis,cis-Muconate => 2,5-Dihydro-5-oxofuran-2-acetate; rate law Inhibition; pH 7.5, 25 °C; concentration(2-Fluoro-cis,cis-muconate) 3.3e-05 to 7.5e-05 M, Ki(2-Fluoro-cis,cis-muconate) 2.7e-05 M
Pseudomonas putida: muconate cycloisomerase (EC 5.5.1.1).
  - cis,cis-Muconate => 2,5-Dihydro-5-oxofuran-2-acetate; recombinant; pH 7.5, 25 °C; concentration(cis,cis-Muconate) 2.5e-06 to 0.000175 M, kcat/Km(cis,cis-Muconate) 5.167e+06 M^-1 s^-1, Km(cis,cis-Muconate) 4e-05 ± 4e-06 M, kcat 210 ± 6.667 s^-1
  - cis,cis-Muconate => 2,5-Dihydro-5-oxofuran-2-acetate; rate law Inhibition; recombinant; pH 7.5, 25 °C; concentration(2,4-Dichloro-cis,cis-muconate) 5e-06 to 2.5e-05 M, Ki(2,4-Dichloro-cis,cis-muconate) 3.5e-06 M
  - cis,cis-Muconate => 2,5-Dihydro-5-oxofuran-2-acetate; rate law Inhibition; recombinant; pH 7.5, 25 °C; Ki(2-Fluoro-cis,cis-muconate) 3.1e-05 M, concentration(2-Fluoro-cis,cis-muconate) 2.5e-05 to 5e-05 M
  - cis,cis-Muconate => 2,5-Dihydro-5-oxofuran-2-acetate; rate law Inhibition; recombinant; pH 7.5, 25 °C; concentration(3-Chloro-cis,cis-muconate) 5e-05 to 0.0001 M, Ki(3-Chloro-cis,cis-muconate) 9.5e-05 M
Pseudomonas reinekei: muconate cycloisomerase (EC 5.5.1.1), BVK86_00530 (Q4KPK2). Source: New bacterial pathway for 4- and 5-chlorosalicylate degradation via 4-chlorocatechol and maleylacetate in Pseudomonas sp. strain MT1 (PMID 14617643).
  - 2,5-Dihydro-5-oxofuran-2-acetate => cis,cis-Muconate; rate law Michaelis-Menten; pH 7.5, 25 °C; kcat/Km(cis,cis-Muconate) 7.167e+04 M^-1 s^-1, concentration(cis,cis-Muconate) 0 to 0.0013 M, kcat 125 ± 5.833 s^-1, Km(cis,cis-Muconate) 0.00173 ± 0.00035 M